BII-rafflesfungin biosynthetic gene cluster from Phoma sp. (MIBiG BGC0001966)

Organism: Phoma sp. (NCBI taxon 1707701)
Biosynthetic class: NRPS, Type I; PKS, Iterative type I
Locus: MK043052.1
Annotation: completeness unknown, quality questionable.

Compounds
BII-rafflesfungin: C44H75N9O17, 1001.5280 Da; class Lipopeptide; SMILES CC(NC(CC(OC(CNC1=O)=O)C(C)CCCCCCCCCCCC)=O)C(NC(CCC(O)=O)C(NC(CC(N)=O)C(NC(CO)C(NC(CO)C(NC(C(NC1C(O)C)=O)CO)=O)=O)=O)=O)=O; structure evidence: NMR [doi:10.1186/s12864-019-5762-6]; MS/MS [doi:10.1186/s12864-019-5762-6]

Genes, in cluster order
QCC62988.1 (318 aa, - strand): putative heme-binding protein
QCC62989.1 (1329 aa, - strand): hypothetical protein. predicted role: transport
QCC62990.1 (573 aa, - strand): AMP dependent ligase. predicted role: biosynthetic, additional; domain order AMP-binding
QCC62991.1 (1207 aa, + strand): glycosyltransferase. predicted role: biosynthetic, additional; domains Glyco_transf_28
QCC62992.1 (542 aa, + strand): putative membrane transport protein
QCC62993.1 (166 aa, + strand): MARVEL domain containing protein
QCC62994.1 (220 aa, - strand): heme oxygenase-like protein
QCC62995.1 (507 aa, - strand): FAD-binding domain-containing protein. predicted role: biosynthetic, additional
QCC62996.1 (232 aa, + strand): hypothetical protein
QCC62997.1 (318 aa, - strand): hypothetical protein
QCC62998.1 (250 aa, - strand): thioesterase type II domain containing protein. predicted role: biosynthetic, additional; domain order Thioesterase
QCC62999.1 (10662 aa, - strand): BII-rafflesfungin nonribosomal protein synthetase. predicted role: biosynthetic; domain order PP-binding - Condensation_DCL - AMP-binding - PCP - Condensation_DCL - AMP-binding - PCP - Condensation_DCL - AMP-binding - PCP - Condensation_DCL - AMP-binding - PCP - Condensation_DCL - AMP-binding - PCP - Condensation_DCL - AMP-binding - PCP - Epimerization - Condensation_DCL - AMP-binding - PCP - Epimerization - Condensation_DCL - AMP-binding - PCP - Condensation_DCL
QCC63000.1 (2622 aa, + strand): BII-rafflesfungin polyketide synthase. predicted role: biosynthetic; domain order PKS_KS(Iterative-KS) - PKS_AT - PKS_DH - cMT - PKS_ER - PKS_KR - PKS_PP

Assembly line
Modules named Unk have no recorded position, so they may be out of order or listed twice.
Module Unk01 on QCC62999.1 (NRPS type1): adenylation selecting alanine [Structure-based inference; Sequence-based prediction]
Module Unk02 on QCC62999.1 (NRPS type1): adenylation selecting glutamic acid [Structure-based inference; Sequence-based prediction]
Module Unk03 on QCC62999.1 (NRPS type1): adenylation selecting asparagine [Structure-based inference; Sequence-based prediction]
Module Unk04 on QCC62999.1 (NRPS type1): adenylation selecting serine [Structure-based inference; Sequence-based prediction]
Module Unk05 on QCC62999.1 (NRPS type1): adenylation selecting serine [Structure-based inference; Sequence-based prediction]
Module Unk06 on QCC62999.1 (NRPS type1): adenylation selecting serine [Structure-based inference; Sequence-based prediction]
Module Unk07 on QCC62999.1 (NRPS type1): adenylation selecting threonine [Structure-based inference; Sequence-based prediction]
Module Unk08 on QCC62999.1 (NRPS type1): adenylation selecting glycine [Structure-based inference; Sequence-based prediction]

References: PMID 31088369, doi:10.1186/s12864-019-5762-6